Text mining of the figure suggests these Homo sapiens genes: PTK2, TP53, COL1A1, PTGS2

Caption: The enrichment results of KEGG (a) and GO terms analysis (b) for the 41 candidate targets via ClueGO. The AGE-RAGE signaling pathway is the most reliable pathway in ClueGO (94.44%), regulation of reactive oxygen metabolism (36.92%) and endothelial cell proliferation (26.92%) are top two reliable biological functions.
Paper: Investigating the Molecular Mechanism of Quercetin Protecting against Podocyte Injury to Attenuate Diabetic Nephropathy through Network Pharmacology, MicroarrayData Analysis, and Molecular Docking. Xiaoqin Ma, et al. Evid Based Complement Alternat Med. 2022;2022:7291434. PMC9126727, F4
Pathway figure: Investigating the Molecular Mechanism of Quercetin Protecting against Podocyte Injury to Attenuate Diabetic Nephropathy through Network Pharmacology, MicroarrayData Analysis, and Molecular Docking
